MNXR206269: reaction in the MetaNetX namespace

Reaction: 1-Docosapentenoylglycerophosphocholine (Delta 7, 10, 13, 16, 19), Sn1-Lpc (22:5)-W3 + R total 2 position = Phosphatidylcholine + H2O
Not balanced or not checked.

The same reaction in each source database:
- VMH PCHOLN225_HSPLA2: Water + Phosphatidylcholine => h + R total 2 position + 1-Docosapentenoylglycerophosphocholine (Delta 7, 10, 13, 16, 19), Sn1-Lpc (22:5)-W3
